Reaction: (E)-alk-1-en-1-SO-peroxol = (Z)-alkanethial oxide
Not balanced or not checked.
Compounds:
- (E)-alk-1-en-1-SO-peroxol (MNXM1562859; metacycM:E-1-Alkenylsulfenate), C2H3OS*, charge 0, SMILES [*]/C=C/SO
- (Z)-alkanethial oxide (MNXM1563173; metacycM:Z-alkanethial-S-oxide), C2H3OS*, charge 0, SMILES [*]C/C=[S+]\[O-]

The same reaction in each source database:
- MetaCyc: (E)-alk-1-en-1-SO-peroxol => (Z)-alkanethial oxide

Names: lachrymatory-factor synthase
EC numbers: 5.3.99.12 (lachrymatory-factor synthase)
Source identifiers: MetaCyc RXN-22459
MetaNetX MNXR199316
